CR clusters Euk 3

Functional roles, each with the reactions it catalyses.

L-lactate dehydrogenase (EC 1.1.1.27)
  rxn00145: 2 Cytochrome c3+ + L-Lactate <=> Pyruvate + 2 Cytochrome c2+
  rxn00499: NAD + L-Lactate <=> NADH + Pyruvate + H+
  rxn08792: L-Lactate + Ubiquinone-8 => Pyruvate + Ubiquinol-8
  rxn08793: L-Lactate + Menaquinone 8 <=> Pyruvate + Menaquinol 8

Class: Experimental Subsystems